Possible Homo sapiens genes, matched automatically to the figure's text: GYPC, DDIT3, TMED7, LINC01194, ARID4B

Caption: Metabolic network analysis of identified rhythmic metabolites in iWAT. Hydrophilic metabolites with diurnal rhythm in the corresponding groups, (a) inter-tissue amino acid flux and alanine, aspartate, and glutamate metabolism pathway (b). Green boxes indicate metabolites involved in alanine, aspartate, and glutamate metabolism that are rhythmic in STD-VH-ZT12, CAF-GSPE-ZT12, or both groups; yellow boxes indicate metabolites that are rhythmic in both STD-VH-ZT12 and CAF-GSPE-ZT12 that are not involved in alanine, aspartate, and glutamate metabolism. Abbreviations: ChoP, phosphorylcholine; GPC, glycerophosphocholine; Phe, phenylalanine; TAG, triacylglyceride; Glycerol 3-P, glycerol 3-phosphate.
Paper: Proanthocyanidins Restore the Metabolic Diurnal Rhythm of Subcutaneous White Adipose Tissue According to Time-Of-Day Consumption. Marina Colom-Pellicer, et al. Nutrients. 2022 Jun;14(11):2246. PMC9182881, F4
Pathway figure: Proanthocyanidins Restore the Metabolic Diurnal Rhythm of Subcutaneous White Adipose Tissue According to Time-Of-Day Consumption
